CLDN16
Organism: Homo sapiens
Identifier: Q9Y5I7
Protein name: Claudin-16

Regulation collected from pathway and interaction resources:
1. CLDN14 (Claudin-14) acts on CLDN16 [CellCall, Cellinker, Wang; PMID 29782346]
2. TRPV5 (Transient receptor potential cation channel subfamily V member 5) acts on CLDN16 [Cellinker; PMID 31488724]
3. AR (Androgen receptor) regulates transcription of CLDN16 [HTRIdb; PMID 20610535]
4. FOXP3 (Forkhead box protein P3) regulates transcription of CLDN16 [HTRIdb; PMID 20554955]
5. Binding partners, no direction known: TJP1 [HPRD, Wang; PMID 14628289]

Intercellular roles and location: adhesion, cell adhesion, cell surface, intracellular, ligand, plasma membrane, receptor, tight junction, transmembrane